CCT8L1P (Homo sapiens): relations recorded in Comparative Toxicogenomics Database

CCT8L1P is affected by Resveratrol [PMID 23557933].